Relations of Homo sapiens DLX1 in Comparative Toxicogenomics Database, through Pathway Commons
Pathway Commons computed the links between genes from records about chemicals. Many just mean that two genes share a chemical or a treatment in the cited papers.

DLX1 has its expression controlled by NOG [PMID 27188386]; TGFB1 [PMID 30165855].
DLX1 is affected by 15-acetyldeoxynivalenol [PMID 23792671]; 17beta-estradiol [PMID 30165855, 31614463]; 17beta-hydroxy-5alpha-androstan-3-one [PMID 29581250]; 2,3,7,8-tetrachlorodibenzodioxine [PMID 20106945, 21632981, 22903824]; 2-palmitoylglycerol [PMID 37199045]; Arsenic Trioxide [PMID 26705709]; CGP 52608 [PMID 28238834]; Resveratrol [PMID 23557933]; adefovir pivoxil [PMID 25596134]; aflatoxin B1 [PMID 27153756]; all-trans-retinoic acid [PMID 21934132]; arsenite(3-) [PMID 23974009]; benzo[a]pyrene [PMID 27901495]; cadmium dichloride [PMID 25596134]; chloroacetaldehyde [PMID 25596134]; cisplatin [PMID 25596134, 27392435, 27594783]; dioxygen [PMID 25596134]; dorsomorphin [PMID 27188386]; hydroquinone O-beta-D-glucopyranoside [PMID 17103032]; ifosfamide [PMID 25596134]; iron dichloride [PMID 35984750]; kojic acid [PMID 16595896]; methylmercury chloride [PMID 34089799]; nickel sulfate [PMID 22714537]; silicon dioxide [PMID 25895662].
DLX1 is affected by sodium arsenite [PMID 22714537, 28595984, 34032870]; trichostatin A [PMID 24935251, 28542535]; urethane [PMID 28818685]; valproic acid [PMID 24896083, 25979313, 26272509, 27188386]; zoledronic acid [PMID 25596134].
DLX1 is in a complex with RORA.